MNXR97689: 3,7-dideoxy-D-threo-hepto-2,6-diulosonate synthase

Reaction: NADH + 3,7-dideoxy-D-threo-hepto-2,6-diulosonate + NH4(+) = 3,7-dideoxy-D-threo-hepto-2-amino-6-ulosonate + NAD(+) + H2O
Not balanced or not checked.
Compounds:
- NADH (MNXM10; chebi:57945), C21H27N7O14P2, charge -2, SMILES NC(=O)C1=CN([C@@H]2O[C@H](COP(=O)([O-])OP(=O)([O-])OC[C@H]3O[C@@H](N4C=NC5=C4N=CN=C5N)[C@H](O)[C@@H]3O)[C@@H](O)[C@H]2O)C=CC1
- 3,7-dideoxy-D-threo-hepto-2,6-diulosonate (MNXM6779; biggM:dohdu)
- NH4(+) (MNXM729302; chebi:28938), H4N, charge 1, SMILES [H][N+]([H])([H])[H]
- 3,7-dideoxy-D-threo-hepto-2-amino-6-ulosonate (MNXM6780; biggM:dohau)
- NAD(+) (MNXM8; chebi:57540), C21H26N7O14P2, charge -1, SMILES NC(=O)C1=CC=C[N+]([C@@H]2O[C@H](COP(=O)([O-])OP(=O)([O-])OC[C@H]3O[C@@H](N4C=NC5=C4N=CN=C5N)[C@H](O)[C@@H]3O)[C@@H](O)[C@H]2O)=C1
- H2O (WATER; mnx:WATER), H2O, charge 0, SMILES [H]O[H]

The same reaction in each source database:
- BiGG DOHDUS: H+ + Nicotinamide adenine dinucleotide - reduced + Ammonium + 3,7-dideoxy-D-threo-hepto-2,6-diulosonate = H2O H2O + Nicotinamide adenine dinucleotide + 3,7-dideoxy-D-threo-hepto-2-amino-6-ulosonate
- ModelSEED rxn10501 (3,7-dideoxy-D-threo-hepto-2,6-diulosonate synthase; DOHDUS): H2O + NAD + 3,7-dideoxy-D-threo-hepto-2-amino-6-ulosonate = NADH + NH3 + H+ + 3,7-dideoxy-D-threo-hepto-2,6-diulosonate
